Reaction: NAD+ + H2O + m-Nitrobenzaldehyde <-> NADH + H+ + m-Nitrobenzoate (SABIO-RK)

Homo sapiens: L-glutamate gamma-semialdehyde dehydrogenase (EC 1.2.1.88).
  NAD+ + H2O + m-Nitrobenzaldehyde => NADH + H+ + m-Nitrobenzoate; rate law Michaelis-Menten; pH 9, 25 °C; Km(m-Nitrobenzaldehyde) 0.0024 M, Vmax 8.667e-05 mol s^-1 g^-1, concentration(NAD+) 0.0005 M, Vmax/Km(m-Nitrobenzaldehyde) 0.03667 l g^-1 s^-1
Saccharomyces cerevisiae: aldehyde dehydrogenase [NAD(P)+] (EC 1.2.1.5).
  H2O + m-Nitrobenzaldehyde + NAD+ => NADH + m-Nitrobenzoate + H+; pH 8, 25 °C; concentration(K+) 0.2 M, concentration(NAD+) 0.001 M, Km(m-Nitrobenzaldehyde) 3e-06 M